(1R,3R)-pyrethroyl-CoA (cpd38492) in ModelSEED biochemistry

formula C32H46N7O19P3S, charge -4; SMILES COC(=O)/C(C)=C/[C@@H]1[C@@H](C(=O)SCCNC(=O)CCNC(=O)[C@H](O)C(C)(C)COP(=O)([O-])OP(=O)([O-])OC[C@H]2O[C@@H](n3cnc4c(N)ncnc43)[C@H](O)[C@@H]2OP(=O)([O-])[O-])C1(C)C; InChIKey WNKXMJIVIPXJRK-JBVDTTRUSA-J

ChEBI 143953

Consumed in:
- (S)-pyrethrolone + (1R,3R)-pyrethroyl-CoA <=> CoA + Pyrethrin II (rxn54923)
- (Z,S)-jasmololone + (1R,3R)-pyrethroyl-CoA <=> CoA + Jasmolin II (rxn54926)
- (Z,S)-cinerolone + (1R,3R)-pyrethroyl-CoA <=> CoA + Cinerin II (rxn54927)